Organism: Bos taurus
Type: enzyme
General function: Cell cycle control, cell division, chromosome partitioning

Associated metabolites:
Zinc

Protein: Rabphilin 3A homolog (Mouse) (gene RPH3A, UniProt A6QR65, BMDBP02534)